L-threonine biosynthesis in Neisseria meningitidis serogroup B (strain ATCC BAA-335 / MC58)

Class: Amino-acid biosynthesis

Sub-pathway: L-threonine from L-aspartate
Step 2 of 5: Aspartate-semialdehyde dehydrogenase, gene asd (NMB2079), UniProt P30903, EC 1.2.1.11
  L-aspartate 4-semialdehyde + phosphate + NADP(+) = 4-phospho-L-aspartate + NADPH + H(+) [RHEA:24284]
  Function: Catalyzes the NADPH-dependent formation of L-aspartate-semialdehyde (L-ASA) by the reductive dephosphorylation of L-aspartyl-4-phosphate.
  Evidence for the pathway: by sequence model
Step 4 of 5: Homoserine kinase, gene thrB (NMB2029), UniProt Q4W557, EC 2.7.1.39
  L-homoserine + ATP = O-phospho-L-homoserine + ADP + H(+) [RHEA:13985]
  Evidence for the pathway: by sequence model
